yfhB to yfhC operon
Bacillus subtilis 168, SubtiWiki

Genes in order:
1. yfhB (BSU_08470): unknown
2. yfhC (BSU_08480): unknown
